Target: CHST15
Organism: Homo sapiens
Identifier: Q7LFX5
Protein name: Carbohydrate sulfotransferase 15

Regulation collected from pathway and interaction resources:
- AR (Androgen receptor) regulates transcription of CHST15 [HTRIdb; PMID 20610535]
- HIF1A (Hypoxia-inducible factor 1-alpha) regulates transcription of CHST15 [HTRIdb; PMID 19828020]
- STAT6 (Signal transducer and activator of transcription 6) regulates transcription of CHST15 [PAZAR; PMID 21828071]
- Binding partners, no direction known: CANX [HINT, IntAct; PMID 26496610, 33961781, 28514442]; HCK [HPRD, NetPath, SPIKE; PMID 10749872]

Intercellular roles and location: intracellular, transmembrane, transmembrane predicted
NetPath pathways: B cell receptor (BCR)